nLc6Cer (cpd21554) in ModelSEED biochemistry

Synonyms: i-antigen

KEGG G00067

Formed in:
- UDP-galactose + nLc5Cer <=> UDP + nLc6Cer (rxn39593)
Consumed in:
- GDP-L-fucose + nLc6Cer <=> GDP + VI2Fuc-nLc6 (rxn31296, EC 2.4.1.69)
- UDP-N-acetylglucosamine + nLc6Cer <=> UDP + nLc7Cer (rxn39568)
- CMP-N-acetylneuraminate + nLc6Cer <=> CMP + VI3NeuAc-nLc6Cer (rxn39594)
- GDP-L-fucose + nLc6Cer <=> GDP + V3Fuc-nLc6Cer (rxn39595)
- UDP-N-acetylglucosamine + nLc6Cer <=> UDP + (Gal)3(Glc)1(GlcNAc)3(Cer)1 (rxn39642)
- CMP-N-acetylneuraminate + nLc6Cer <=> CMP + VI6NeuAc-nLc6Cer (rxn39656)
- GDP-L-fucose + nLc6Cer <=> GDP + III3Fuc-nLc6Cer (rxn39661)